L-fucono-1,5-lactonase
Rhea reaction RHEA:75223

Enzyme classification: EC 3.1.1.120, L-fucono-1,5-lactonase
Equation: L-fucono-1,4-lactone + H2O = L-fuconate + H(+)
Left side:
- L-fucono-1,4-lactone: CHEBI:189082; formula C6H10O5, charge 0; SMILES C[C@H](O)[C@H]1OC(=O)[C@@H](O)[C@@H]1O
- H2O [water]: CHEBI:15377; formula H2O, charge 0; SMILES O
Right side:
- L-fuconate: CHEBI:21291; formula C6H11O6, charge -1; SMILES C[C@H](O)[C@@H](O)[C@@H](O)[C@H](O)C(=O)[O-]
- H(+) [hydron]: CHEBI:15378; formula H, charge 1; SMILES [H+]
Reaction SMILES (left to right): [H][C@]1([C@H](C)O)OC(=O)[C@@H](O)[C@@H]1O.[H]O[H]>>C[C@H](O)[C@@H](O)[C@@H](O)[C@H](O)C(=O)[O-].[H+]
Status: approved, chemically balanced.
Cross-references: MetaCyc RXN-22639

Enzymes curated in Swiss-Prot (3 proteins, 3 organisms):
- Burkholderia ambifaria (strain ATCC BAA-244 / DSM 16087 / CCUG 44356 / LMG 19182 / AMMD) (Burkholderia cepacia (strain AMMD)): Bamb_1224, L-fucono-1,5-lactonase (Q0BGE1; experimental; PMID:23214453)
- Burkholderia multivorans (strain ATCC 17616 / 249): BMULJ_04915, L-fucono-1,5-lactonase (A0A0H3KNC4; experimental; PMID:23214453)
- Pseudoalteromonas atlantica (strain T6c / ATCC BAA-1087): Patl_0798, L-fucono-1,5-lactonase (P0DX22; experimental; PMID:23214453)

Literature: PMID:23214453
